Organism: Homo sapiens
Assembly: Heterotrimer

Components:
1. calcium(2+) (CHEBI:29108), 9 copies
2. F7 processed chain (Coagulation factor VII, UniProt P08709-PRO_0000027730), 1 copy
3. F7 processed chain (Coagulation factor VII, UniProt P08709-PRO_0000027731), 1 copy
4. F3 processed chain (Tissue factor, UniProt P13726-PRO_0000033638), 1 copy

Disease: Congenital factor VII deficiency [MONDO:0009211]: FVII deficiency is a rare hereditary hemorrhagic disease caused by the diminution or absence of this coagulation factor. Pathologically related to hemophilia.
EC: 3.4.21.21
Reactome: R-HSA-140734
PDB structures: 1wss, 2zp0, 2f9b, 1w0y, 2aer, 1wun, 1wtg, 2flr, 1z6j, 2b7d, 2flb, 2puq, 2zzu, 2b8o, 3ela, 1wv7, 1o5d, 1j9c, 2zwl, 2a2q, 2fir, 2aei, 1w2k, 1wqv, 1dan, 3th4, 2c4f, 1fak, 3th3, 3th2, 2ec9, 4ibl
ChEMBL targets: CHEMBL2095194
Evidence: physical interaction evidence used in manual assertion (ECO:0000353); intact:EBI-1041491
References: PMID 18640965, PMID 24452853, PMID 22652793, PMID 12524220

Complex: Coagulation factor VIIa - tissue factor complex
Complex Portal accession: CPX-2808
Also called: Coagulation factor VII - tissue factor complex; Factor VII - tissue factor complex; FVIIa - TF complex; F3-F7 complex; Factor VII - TF complex; Coagulation factor VII - tissue factor 3 complex; Coagulation factor VIIa - tissue factor 3 complex; FA7 - TF3 complex

A serine-type endopeptidase complex of the extrinsic blood coagulation pathway (tissue factor pathway) whose formation in the plasma membrane initiates the blood coagulation process by initiating the cell-surface assembly and propagation of the coagulation protease cascade. Activates coagulation factors IX (P00740) and X (P00742) by limited proteolysis to form active factors IXa (CPX-4945) and Xa (CPX-6215). Selectively cleavages of Arg-|-Ile bonds in factor X to form factor Xa. The coagulation pathway is terminated when fibrinogen is cleaved to fibrin which in turn polymerizes to produce a clot. Its zymogen form of factor VII is activated by selective cleavage of Arg-|-Ile bonds to form active factor VIIa. Activation is triggered by trauma and minor proteolysis by thrombin (FIIa, P00734), factor Xa (P00742), factor XIa (P03951) and factor XIIa (P00748). Also constitutively activated at very low levels. Inhibited by complex formation with TFPI (P10646/P48307) and factor Xa.

Properties: Factor VII zymogen is cleaved into a light and a heavy chain, both of which interact with the tissue factor to form the ternary complex. Requires up to 9x Ca2+.

Gene Ontology: serine-type endopeptidase complex (GO:1905370); activation of blood coagulation via clotting cascade (GO:0002543); proteolysis (GO:0006508); blood coagulation (GO:0007596); blood coagulation, intrinsic pathway (GO:0007597); blood coagulation, extrinsic pathway (GO:0007598); response to wounding (GO:0009611); blood coagulation, fibrin clot formation (GO:0072378); serine-type endopeptidase activity (GO:0004252); membrane (GO:0016020)